FCER2: innate immunity interactions
Curated in InnateDB. Organism: Homo sapiens.

FCER2 interacts with BCL6 (physical association; FCER2 dna). electrophoretic mobility supershift assay, lymphocyte, Burkitt lymphoma cell line, PMID 10601358
FCER2 interacts with CEBPB (physical association; FCER2 dna). chromatin immunoprecipitation assay, B cell, Burkitt lymphoma cell line, PMID 19487031
FCER2 interacts with IRF4 (physical association; FCER2 dna). electrophoretic mobility supershift assay, B cell, plasmacytoma cell line, PMID 11342629
FCER2 interacts with IRF4 (transcriptional regulation; FCER2 dna). electrophoretic mobility supershift assay, lymphocyte, Burkitt lymphoma cell line, PMID 10601358
FCER2 interacts with STAT6 (physical association; FCER2 dna). electrophoretic mobility supershift assay, lymphocyte, Burkitt lymphoma cell line, PMID 10601358; electrophoretic mobility supershift assay, B cell, Burkitt lymphoma cell line, PMID 21268015; chromatin immunoprecipitation assay, B cell, Burkitt lymphoma cell line, PMID 21268015
FCER2 physically interacts with REL (physical interaction; FCER2 dna). electrophoretic mobility supershift assay, B cell, B-lymphoblastoid cell line, PMID 16896156
RBPJ interacts with FCER2 (physical association; FCER2 dna). chromatin immunoprecipitation assay, B cell, Burkitt lymphoma cell line, PMID 19487031